Organism: Streptococcus uberis (strain ATCC BAA-854 / 0140J)

Sub-pathway: D-glyceraldehyde 3-phosphate and glycerone phosphate from D-glucose
Step 3 of 4: ATP-dependent 6-phosphofructokinase, gene pfkA (SUB1001), UniProt B9DSA4, EC 2.7.1.11
  beta-D-fructose 6-phosphate + ATP = beta-D-fructose 1,6-bisphosphate + ADP + H(+) [RHEA:16109]
  Cofactors: Mg(2+)
  Regulation: Allosterically activated by ADP and other diphosphonucleosides, and allosterically inhibited by phosphoenolpyruvate.
  Location: Cytoplasm
  Function: Catalyzes the phosphorylation of D-fructose 6-phosphate to fructose 1,6-bisphosphate by ATP, the first committing step of glycolysis.
  Evidence for the pathway: by sequence model

Sub-pathway: pyruvate from D-glyceraldehyde 3-phosphate
Step 2 of 5: Phosphoglycerate kinase, gene pgk (SUB1629), UniProt B9DVS0, EC 2.7.2.3
  (2R)-3-phosphoglycerate + ATP = (2R)-3-phospho-glyceroyl phosphate + ADP [RHEA:14801]
  Location: Cytoplasm
  Evidence for the pathway: by sequence model
Step 3 of 5: 2,3-bisphosphoglycerate-dependent phosphoglycerate mutase, gene gpmA (SUB1263), UniProt B9DUS6, EC 5.4.2.11
  (2R)-2-phosphoglycerate = (2R)-3-phosphoglycerate [RHEA:15901]
  Evidence for the pathway: by sequence model
Step 4 of 5: Enolase, gene eno (SUB0655), UniProt B9DRR9, EC 4.2.1.11
  (2R)-2-phosphoglycerate = phosphoenolpyruvate + H2O [RHEA:10164]
  Cofactors: Mg(2+)
  Location: Cytoplasm. Secreted. Cell surface
  Evidence for the pathway: by sequence model

Pathway: glycolysis (carbohydrate degradation) in Streptococcus uberis (strain ATCC BAA-854 / 0140J).
